Curated chemical-gene interactions, Comparative Toxicogenomics Database (part 6 of 8)
Organism: Rattus norvegicus

- [bisphenol A co-treated with the compound co-treated with bisphenol S] results in decreased expression of PTMA mRNA (PMID 36041667)
- [bisphenol A co-treated with the compound co-treated with bisphenol S] results in decreased expression of PTMS mRNA (PMID 36041667)
- [bisphenol A co-treated with the compound co-treated with bisphenol S] results in decreased expression of PTOV1 mRNA (PMID 36041667)
- [bisphenol A co-treated with the compound co-treated with bisphenol S] results in increased expression of PTP4A3 mRNA (PMID 36041667)
- [bisphenol A co-treated with the compound co-treated with bisphenol S] results in increased expression of PTPN18 mRNA (PMID 36041667)
- [bisphenol A co-treated with the compound co-treated with bisphenol S] results in increased expression of PTPN5 mRNA (PMID 36041667)
- [bisphenol A co-treated with the compound co-treated with bisphenol S] results in increased expression of PTPRN mRNA (PMID 36041667)
- [bisphenol A co-treated with the compound co-treated with bisphenol S] results in decreased expression of PTS mRNA (PMID 36041667)
- [bisphenol A co-treated with the compound co-treated with bisphenol S] results in increased expression of PUF60 mRNA (PMID 36041667)
- [bisphenol A co-treated with the compound co-treated with bisphenol S] results in decreased expression of PUM3L1 mRNA (PMID 36041667)
- [bisphenol A co-treated with the compound co-treated with bisphenol S] results in increased expression of QDPR mRNA (PMID 36041667)
- [bisphenol A co-treated with the compound co-treated with bisphenol S] results in decreased expression of QNG1 mRNA (PMID 36041667)
- [bisphenol A co-treated with the compound co-treated with bisphenol S] results in decreased expression of QSOX1 mRNA (PMID 36041667)
- [bisphenol A co-treated with the compound co-treated with bisphenol S] results in increased expression of RAB10 mRNA (PMID 36041667)
- [bisphenol A co-treated with the compound co-treated with bisphenol S] results in increased expression of RAB11A mRNA (PMID 36041667)
- [bisphenol A co-treated with the compound co-treated with bisphenol S] results in decreased expression of RAB11FIP2 mRNA (PMID 36041667)
- [bisphenol A co-treated with the compound co-treated with bisphenol S] results in increased expression of RAB11FIP3 mRNA (PMID 36041667)
- [bisphenol A co-treated with the compound co-treated with bisphenol S] results in increased expression of RAB22A mRNA (PMID 36041667)
- [bisphenol A co-treated with the compound co-treated with bisphenol S] results in decreased expression of RAB23 mRNA (PMID 36041667)
- [bisphenol A co-treated with the compound co-treated with bisphenol S] results in decreased expression of RAB27A mRNA (PMID 36041667)
- [bisphenol A co-treated with the compound co-treated with bisphenol S] results in decreased expression of RAB28 mRNA (PMID 36041667)
- [bisphenol A co-treated with the compound co-treated with bisphenol S] results in increased expression of RAB36 mRNA (PMID 36041667)
- [bisphenol A co-treated with the compound co-treated with bisphenol S] results in increased expression of RAB4A mRNA (PMID 36041667)
- [bisphenol A co-treated with the compound co-treated with bisphenol S] results in decreased expression of RAB5C mRNA (PMID 36041667)
- [bisphenol A co-treated with the compound co-treated with bisphenol S] results in increased expression of RAB9A mRNA (PMID 36041667)
- [bisphenol A co-treated with the compound co-treated with bisphenol S] results in increased expression of RABEPK mRNA (PMID 36041667)
- [bisphenol A co-treated with the compound co-treated with bisphenol S] results in decreased expression of RALGDS mRNA (PMID 36041667)
- [bisphenol A co-treated with the compound co-treated with bisphenol S] results in decreased expression of RAP1GAP mRNA (PMID 36041667)
- [bisphenol A co-treated with the compound co-treated with bisphenol S] results in increased expression of RAPGEFL1 mRNA (PMID 36041667)
- [bisphenol A co-treated with the compound co-treated with bisphenol S] results in increased expression of RARRES2 mRNA (PMID 36041667)
- [bisphenol A co-treated with the compound co-treated with bisphenol S] results in decreased expression of RASD1 mRNA (PMID 36041667)
- [bisphenol A co-treated with the compound co-treated with bisphenol S] results in increased expression of RASD2 mRNA (PMID 36041667)
- [bisphenol A co-treated with the compound co-treated with bisphenol S] results in decreased expression of RASSF6 mRNA (PMID 36041667)
- [bisphenol A co-treated with the compound co-treated with bisphenol S] results in decreased expression of RBBP7 mRNA (PMID 36041667)
- [bisphenol A co-treated with the compound co-treated with bisphenol S] results in decreased expression of RBM20 mRNA (PMID 36041667)
- [bisphenol A co-treated with the compound co-treated with bisphenol S] results in increased expression of RBM39 mRNA (PMID 36041667)
- [bisphenol A co-treated with the compound co-treated with bisphenol S] results in increased expression of RBM48 mRNA (PMID 36041667)
- [bisphenol A co-treated with the compound co-treated with bisphenol S] results in increased expression of RBMS1 mRNA (PMID 36041667)
- [bisphenol A co-treated with the compound co-treated with bisphenol S] results in decreased expression of RBMXL1B mRNA (PMID 36041667)
- [bisphenol A co-treated with the compound co-treated with bisphenol S] results in increased expression of RBP4 mRNA (PMID 36041667)
- [bisphenol A co-treated with the compound co-treated with bisphenol S] results in increased expression of RBX1 mRNA (PMID 36041667)
- [bisphenol A co-treated with the compound co-treated with bisphenol S] results in decreased expression of RCC1L mRNA (PMID 36041667)
- [bisphenol A co-treated with the compound co-treated with bisphenol S] results in decreased expression of RDM1 mRNA (PMID 36041667)
- [bisphenol A co-treated with the compound co-treated with bisphenol S] results in decreased expression of RDX mRNA (PMID 36041667)
- [bisphenol A co-treated with the compound co-treated with bisphenol S] results in decreased expression of REC114 mRNA (PMID 36041667)
- [bisphenol B co-treated with the compound co-treated with bisphenol S] results in increased expression of RELA mRNA (PMID 39577800)
- NG-Nitroarginine Methyl Ester promotes the reaction [[bisphenol B co-treated with the compound co-treated with bisphenol S] results in increased expression of RELA mRNA] (PMID 39577800)
- thymoquinone inhibits the reaction [[bisphenol B co-treated with the compound co-treated with bisphenol S] results in increased expression of RELA mRNA] (PMID 39577800)
- thymoquinone inhibits the reaction [NG-Nitroarginine Methyl Ester promotes the reaction [[bisphenol B co-treated with the compound co-treated with bisphenol S] results in increased expression of RELA mRNA]] (PMID 39577800)
- [bisphenol A co-treated with the compound co-treated with bisphenol S] results in increased expression of RENBP mRNA (PMID 36041667)
- [bisphenol A co-treated with the compound co-treated with bisphenol S] results in increased expression of REPS1 mRNA (PMID 36041667)
- [bisphenol A co-treated with the compound co-treated with bisphenol S] results in decreased expression of REX1BD mRNA (PMID 36041667)
- [bisphenol A co-treated with the compound co-treated with bisphenol S] results in decreased expression of REXO1 mRNA (PMID 36041667)
- [bisphenol A co-treated with the compound co-treated with bisphenol S] results in increased expression of RFK mRNA (PMID 36041667)
- [bisphenol A co-treated with the compound co-treated with bisphenol S] results in decreased expression of RFTN1 mRNA (PMID 36041667)
- [bisphenol A co-treated with the compound co-treated with bisphenol S] results in decreased expression of RGL2 mRNA (PMID 36041667)
- [bisphenol A co-treated with the compound co-treated with bisphenol S] results in decreased expression of RGL3 mRNA (PMID 36041667)
- [bisphenol A co-treated with the compound co-treated with bisphenol S] results in increased expression of RGP1 mRNA (PMID 36041667)
- [bisphenol A co-treated with the compound co-treated with bisphenol S] results in decreased expression of RGS14 mRNA (PMID 36041667)
- [bisphenol A co-treated with the compound co-treated with bisphenol S] results in decreased expression of RGS4 mRNA (PMID 36041667)
- [bisphenol A co-treated with the compound co-treated with bisphenol S] results in decreased expression of RHBDL1 mRNA (PMID 36041667)
- [bisphenol A co-treated with the compound co-treated with bisphenol S] results in decreased expression of RHOV mRNA (PMID 36041667)
- [bisphenol A co-treated with the compound co-treated with bisphenol S] results in decreased expression of RHPN2 mRNA (PMID 36041667)
- [bisphenol A co-treated with the compound co-treated with bisphenol S] results in decreased expression of RING1 mRNA (PMID 36041667)
- [bisphenol A co-treated with the compound co-treated with bisphenol S] results in decreased expression of RINL mRNA (PMID 36041667)
- [bisphenol A co-treated with the compound co-treated with bisphenol S] results in increased expression of RMC1 mRNA (PMID 36041667)
- [bisphenol A co-treated with the compound co-treated with bisphenol S] results in decreased expression of RND1 mRNA (PMID 36041667)
- [bisphenol A co-treated with the compound co-treated with bisphenol S] results in increased expression of RND2 mRNA (PMID 36041667)
- [bisphenol A co-treated with the compound co-treated with bisphenol S] results in decreased expression of RNF126 mRNA (PMID 36041667)
- [bisphenol A co-treated with the compound co-treated with bisphenol S] results in increased expression of RNF130 mRNA (PMID 36041667)
- [bisphenol A co-treated with the compound co-treated with bisphenol S] results in decreased expression of RNF145 mRNA (PMID 36041667)
- [bisphenol A co-treated with the compound co-treated with bisphenol S] results in increased expression of RNF152 mRNA (PMID 36041667)
- [bisphenol A co-treated with the compound co-treated with bisphenol S] results in increased expression of RNF19B mRNA (PMID 36041667)
- [bisphenol A co-treated with the compound co-treated with bisphenol S] results in increased expression of RNF208 mRNA (PMID 36041667)
- [bisphenol A co-treated with the compound co-treated with bisphenol S] results in decreased expression of RNF220 mRNA (PMID 36041667)
- [bisphenol A co-treated with the compound co-treated with bisphenol S] results in decreased expression of RNF25 mRNA (PMID 36041667)
- [bisphenol A co-treated with the compound co-treated with bisphenol S] results in increased expression of RNF8 mRNA (PMID 36041667)
- [bisphenol A co-treated with the compound co-treated with bisphenol S] results in decreased expression of ROMO1 mRNA (PMID 36041667)
- [bisphenol A co-treated with the compound co-treated with bisphenol S] results in increased expression of RPAIN mRNA (PMID 36041667)
- [bisphenol A co-treated with the compound co-treated with bisphenol S] results in decreased expression of RPH3A mRNA (PMID 36041667)
- [bisphenol A co-treated with the compound co-treated with bisphenol S] results in increased expression of RPL10 mRNA (PMID 36041667)
- [bisphenol A co-treated with the compound co-treated with bisphenol S] results in increased expression of RPL10A mRNA (PMID 36041667)
- [bisphenol A co-treated with the compound co-treated with bisphenol S] results in increased expression of RPL12 mRNA (PMID 36041667)
- [bisphenol A co-treated with the compound co-treated with bisphenol S] results in decreased expression of RPL14 mRNA (PMID 36041667)
- [bisphenol A co-treated with the compound co-treated with bisphenol S] results in increased expression of RPL15 mRNA (PMID 36041667)
- [bisphenol A co-treated with the compound co-treated with bisphenol S] results in increased expression of RPL18A mRNA (PMID 36041667)
- [bisphenol A co-treated with the compound co-treated with bisphenol S] results in increased expression of RPL21 mRNA (PMID 36041667)
- [bisphenol A co-treated with the compound co-treated with bisphenol S] results in decreased expression of RPL3 mRNA (PMID 36041667)
- [bisphenol A co-treated with the compound co-treated with bisphenol S] results in decreased expression of RPL31 mRNA (PMID 36041667)
- [bisphenol A co-treated with the compound co-treated with bisphenol S] results in decreased expression of RPL32 mRNA (PMID 36041667)
- [bisphenol A co-treated with the compound co-treated with bisphenol S] results in increased expression of RPL34 mRNA (PMID 36041667)
- [bisphenol A co-treated with the compound co-treated with bisphenol S] results in decreased expression of RPL36A mRNA (PMID 36041667)
- [bisphenol A co-treated with the compound co-treated with bisphenol S] results in decreased expression of RPL37L1 mRNA (PMID 36041667)
- [bisphenol A co-treated with the compound co-treated with bisphenol S] results in increased expression of RPL37-PS5 mRNA (PMID 36041667)
- [bisphenol A co-treated with the compound co-treated with bisphenol S] results in decreased expression of RPL5 mRNA (PMID 36041667)
- [bisphenol A co-treated with the compound co-treated with bisphenol S] results in decreased expression of RPL8-PS7 mRNA (PMID 36041667)
- [bisphenol A co-treated with the compound co-treated with bisphenol S] results in decreased expression of RPL9 mRNA (PMID 36041667)
- [bisphenol A co-treated with the compound co-treated with bisphenol S] results in decreased expression of RPLP1 mRNA (PMID 36041667)
- [bisphenol A co-treated with the compound co-treated with bisphenol S] results in increased expression of RPN1 mRNA (PMID 36041667)
- [bisphenol A co-treated with the compound co-treated with bisphenol S] results in increased expression of RPN2 mRNA (PMID 36041667)
- [bisphenol A co-treated with the compound co-treated with bisphenol S] results in decreased expression of RPP14 mRNA (PMID 36041667)
- [bisphenol A co-treated with the compound co-treated with bisphenol S] results in decreased expression of RPRML mRNA (PMID 36041667)
- [bisphenol A co-treated with the compound co-treated with bisphenol S] results in decreased expression of RPS12 mRNA (PMID 36041667)
- [bisphenol A co-treated with the compound co-treated with bisphenol S] results in increased expression of RPS15A mRNA (PMID 36041667)
- [bisphenol A co-treated with the compound co-treated with bisphenol S] results in decreased expression of RPS19 mRNA (PMID 36041667)
- [bisphenol A co-treated with the compound co-treated with bisphenol S] results in decreased expression of RPS20-PS10 mRNA (PMID 36041667)
- [bisphenol A co-treated with the compound co-treated with bisphenol S] results in increased expression of RPS23 mRNA (PMID 36041667)
- [bisphenol A co-treated with the compound co-treated with bisphenol S] results in decreased expression of RPS24 mRNA (PMID 36041667)
- [bisphenol A co-treated with the compound co-treated with bisphenol S] results in increased expression of RPS25 mRNA (PMID 36041667)
- [bisphenol A co-treated with the compound co-treated with bisphenol S] results in decreased expression of RPS28 mRNA (PMID 36041667)
- [bisphenol A co-treated with the compound co-treated with bisphenol S] results in decreased expression of RPS29 mRNA (PMID 36041667)
- [bisphenol A co-treated with the compound co-treated with bisphenol S] results in increased expression of RPS3 mRNA (PMID 36041667)
- [bisphenol A co-treated with the compound co-treated with bisphenol S] results in increased expression of RPS3A mRNA (PMID 36041667)
- [bisphenol A co-treated with the compound co-treated with bisphenol S] results in decreased expression of RPS6 mRNA (PMID 36041667)
- [bisphenol A co-treated with the compound co-treated with bisphenol S] results in increased expression of RPS6KA4 mRNA (PMID 36041667)
- [bisphenol A co-treated with the compound co-treated with bisphenol S] results in decreased expression of RPS8 mRNA (PMID 36041667)
- [bisphenol A co-treated with the compound co-treated with bisphenol S] results in increased expression of RRAD mRNA (PMID 36041667)
- [bisphenol A co-treated with the compound co-treated with bisphenol S] results in increased expression of RRP36 mRNA (PMID 36041667)
- [bisphenol A co-treated with the compound co-treated with bisphenol S] results in decreased expression of RSBN1 mRNA (PMID 36041667)
- [bisphenol A co-treated with the compound co-treated with bisphenol S] results in decreased expression of RT1-DOA mRNA (PMID 36041667)
- [bisphenol A co-treated with the compound co-treated with bisphenol S] results in decreased expression of RTL5 mRNA (PMID 36041667)
- [bisphenol A co-treated with the compound co-treated with bisphenol S] results in decreased expression of RTN2 mRNA (PMID 36041667)
- [bisphenol A co-treated with the compound co-treated with bisphenol S] results in decreased expression of RTN3 mRNA (PMID 36041667)
- [bisphenol A co-treated with the compound co-treated with bisphenol S] results in decreased expression of RTN4R mRNA (PMID 36041667)
- [bisphenol A co-treated with the compound co-treated with bisphenol S] results in decreased expression of RWDD2A mRNA (PMID 36041667)
- [bisphenol A co-treated with the compound co-treated with bisphenol S] results in increased expression of S100A1 mRNA (PMID 36041667)
- [bisphenol A co-treated with the compound co-treated with bisphenol S] results in decreased expression of SAFB mRNA (PMID 36041667)
- [bisphenol A co-treated with the compound co-treated with bisphenol S] results in decreased expression of SAMD9 mRNA (PMID 36041667)
- [bisphenol A co-treated with the compound co-treated with bisphenol S] results in increased expression of SAP30L mRNA (PMID 36041667)
- [bisphenol A co-treated with the compound co-treated with bisphenol S] results in decreased expression of SARAF mRNA (PMID 36041667)
- [bisphenol A co-treated with the compound co-treated with bisphenol S] results in decreased expression of SBF1 mRNA (PMID 36041667)
- [bisphenol A co-treated with the compound co-treated with bisphenol S] results in decreased expression of SCAF1 mRNA (PMID 36041667)
- [bisphenol A co-treated with the compound co-treated with bisphenol S] results in decreased expression of SCAND1 mRNA (PMID 36041667)
- [bisphenol A co-treated with the compound co-treated with bisphenol S] results in increased expression of SCD2 mRNA (PMID 36041667)
- [bisphenol A co-treated with the compound co-treated with bisphenol S] results in decreased expression of SCG2 mRNA (PMID 36041667)
- [bisphenol A co-treated with the compound co-treated with bisphenol S] results in increased expression of SCG5 mRNA (PMID 36041667)
- [bisphenol A co-treated with the compound co-treated with bisphenol S] results in decreased expression of SCN1B mRNA (PMID 36041667)
- [bisphenol A co-treated with the compound co-treated with bisphenol S] results in increased expression of SCN3B mRNA (PMID 36041667)
- [bisphenol A co-treated with the compound co-treated with bisphenol S] results in decreased expression of SCN5A mRNA (PMID 36041667)
- [bisphenol A co-treated with the compound co-treated with bisphenol S] results in decreased expression of SCRIB mRNA (PMID 36041667)
- [bisphenol A co-treated with the compound co-treated with bisphenol S] results in decreased expression of SCRT1 mRNA (PMID 36041667)
- [bisphenol A co-treated with the compound co-treated with bisphenol S] results in decreased expression of SDC3 mRNA (PMID 36041667)
- [bisphenol A co-treated with the compound co-treated with bisphenol S] results in increased expression of SDC4 mRNA (PMID 36041667)
- [bisphenol A co-treated with the compound co-treated with bisphenol S] results in increased expression of SDR39U1 mRNA (PMID 36041667)
- [bisphenol A co-treated with the compound co-treated with bisphenol S] results in decreased expression of SEC14L3 mRNA (PMID 36041667)
- [bisphenol A co-treated with the compound co-treated with bisphenol S] results in decreased expression of SEC61A1 mRNA (PMID 36041667)
- [bisphenol A co-treated with the compound co-treated with bisphenol S] results in decreased expression of SEC61G mRNA (PMID 36041667)
- [bisphenol A co-treated with the compound co-treated with bisphenol S] results in increased expression of SECISBP2L mRNA (PMID 36041667)
- [bisphenol A co-treated with the compound co-treated with bisphenol S] results in decreased expression of SELENOF mRNA (PMID 36041667)
- [bisphenol A co-treated with the compound co-treated with bisphenol S] results in increased expression of SELENOK mRNA (PMID 36041667)
- [bisphenol A co-treated with the compound co-treated with bisphenol S] results in decreased expression of SELENOM mRNA (PMID 36041667)
- [bisphenol A co-treated with the compound co-treated with bisphenol S] results in increased expression of SEMA5A mRNA (PMID 36041667)
- [bisphenol A co-treated with the compound co-treated with bisphenol S] results in decreased expression of SEMA6B mRNA (PMID 36041667)
- [bisphenol A co-treated with the compound co-treated with bisphenol S] results in increased expression of SEPTIN4 mRNA (PMID 36041667)
- [bisphenol A co-treated with the compound co-treated with bisphenol S] results in decreased expression of SERBP1 mRNA (PMID 36041667)
- [bisphenol A co-treated with the compound co-treated with bisphenol S] results in increased expression of SERPINB6A mRNA (PMID 36041667)
- [bisphenol A co-treated with the compound co-treated with bisphenol S] results in increased expression of SF1 mRNA (PMID 36041667)
- [bisphenol A co-treated with the compound co-treated with bisphenol S] results in decreased expression of SF3A2 mRNA (PMID 36041667)
- [bisphenol A co-treated with the compound co-treated with bisphenol S] results in decreased expression of SF3A3 mRNA (PMID 36041667)
- [bisphenol A co-treated with the compound co-treated with bisphenol S] results in decreased expression of SF3B5 mRNA (PMID 36041667)
- [bisphenol A co-treated with the compound co-treated with bisphenol S] results in decreased expression of SFXN1 mRNA (PMID 36041667)
- [bisphenol A co-treated with the compound co-treated with bisphenol S] results in increased expression of SGO1 mRNA (PMID 36041667)
- [bisphenol A co-treated with the compound co-treated with bisphenol S] results in increased expression of SGPL1 mRNA (PMID 36041667)
- [bisphenol A co-treated with the compound co-treated with bisphenol S] results in decreased expression of SH3BP5L mRNA (PMID 36041667)
- [bisphenol A co-treated with the compound co-treated with bisphenol S] results in increased expression of SH3GL3 mRNA (PMID 36041667)
- [bisphenol A co-treated with the compound co-treated with bisphenol S] results in decreased expression of SH3GLB2 mRNA (PMID 36041667)
- [bisphenol A co-treated with the compound co-treated with bisphenol S] results in increased expression of SHANK3 mRNA (PMID 36041667)
- [bisphenol A co-treated with the compound co-treated with bisphenol S] results in decreased expression of SHC2 mRNA (PMID 36041667)
- [bisphenol A co-treated with the compound co-treated with bisphenol S] results in decreased expression of SHFL mRNA (PMID 36041667)
- [bisphenol A co-treated with the compound co-treated with bisphenol S] results in increased expression of SHMT2 mRNA (PMID 36041667)
- [bisphenol A co-treated with the compound co-treated with bisphenol S] results in increased expression of SHQ1 mRNA (PMID 36041667)
- [bisphenol A co-treated with the compound co-treated with bisphenol S] results in increased expression of SHROOM2 mRNA (PMID 36041667)
- [bisphenol A co-treated with the compound co-treated with bisphenol S] results in decreased expression of SIRPB3 mRNA (PMID 36041667)
- [bisphenol A co-treated with the compound co-treated with bisphenol S] results in decreased expression of SIRT1 mRNA (PMID 36041667)
- [bisphenol A co-treated with the compound co-treated with bisphenol S] results in decreased expression of SIRT2 mRNA (PMID 36041667)
- [bisphenol A co-treated with the compound co-treated with bisphenol S] results in increased expression of SLAIN1 mRNA (PMID 36041667)
- [bisphenol A co-treated with the compound co-treated with bisphenol S] results in decreased expression of SLC10A7 mRNA (PMID 36041667)
- [bisphenol A co-treated with the compound co-treated with bisphenol S] results in decreased expression of SLC12A5 mRNA (PMID 36041667)
- [bisphenol A co-treated with the compound co-treated with bisphenol S] results in decreased expression of SLC14A1 mRNA (PMID 36041667)
- [bisphenol A co-treated with the compound co-treated with bisphenol S] results in decreased expression of SLC15A3 mRNA (PMID 36041667)
- [bisphenol A co-treated with the compound co-treated with bisphenol S] results in decreased expression of SLC16A11 mRNA (PMID 36041667)
- [bisphenol A co-treated with the compound co-treated with bisphenol S] results in increased expression of SLC16A4 mRNA (PMID 36041667)
- [bisphenol A co-treated with the compound co-treated with bisphenol S] results in decreased expression of SLC17A7 mRNA (PMID 36041667)
- [bisphenol A co-treated with the compound co-treated with bisphenol S] results in increased expression of SLC1A6 mRNA (PMID 36041667)
- [bisphenol A co-treated with the compound co-treated with bisphenol S] results in increased expression of SLC24A5 mRNA (PMID 36041667)
- [bisphenol A co-treated with the compound co-treated with bisphenol S] results in decreased expression of SLC25A10 mRNA (PMID 36041667)
- [bisphenol A co-treated with the compound co-treated with bisphenol S] results in increased expression of SLC25A11 mRNA (PMID 36041667)
- [bisphenol A co-treated with the compound co-treated with bisphenol S] results in increased expression of SLC25A39 mRNA (PMID 36041667)
- [bisphenol A co-treated with the compound co-treated with bisphenol S] results in increased expression of SLC25A4 mRNA (PMID 36041667)
- [bisphenol A co-treated with the compound co-treated with bisphenol S] results in increased expression of SLC35B1 mRNA (PMID 36041667)
- [bisphenol A co-treated with the compound co-treated with bisphenol S] results in increased expression of SLC35F1 mRNA (PMID 36041667)
- [bisphenol A co-treated with the compound co-treated with bisphenol S] results in decreased expression of SLC39A1 mRNA (PMID 36041667)
- [bisphenol A co-treated with the compound co-treated with bisphenol S] results in increased expression of SLC39A14 mRNA (PMID 36041667)
- [bisphenol A co-treated with the compound co-treated with bisphenol S] results in increased expression of SLC3A2 mRNA (PMID 36041667)
- [bisphenol A co-treated with the compound co-treated with bisphenol S] results in increased expression of SLC44A2 mRNA (PMID 36041667)
- [bisphenol A co-treated with the compound co-treated with bisphenol S] results in increased expression of SLC46A1 mRNA (PMID 36041667)
- [bisphenol A co-treated with the compound co-treated with bisphenol S] results in increased expression of SLC6A9 mRNA (PMID 36041667)
- [bisphenol A co-treated with the compound co-treated with bisphenol S] results in increased expression of SLC7A10 mRNA (PMID 36041667)
- [bisphenol A co-treated with the compound co-treated with bisphenol S] results in decreased expression of SLC7A5 mRNA (PMID 36041667)
- [bisphenol A co-treated with the compound co-treated with bisphenol S] results in decreased expression of SLC9A1 mRNA (PMID 36041667)
- [bisphenol A co-treated with the compound co-treated with bisphenol S] results in decreased expression of SLCO1B2 mRNA (PMID 36041667)
- [bisphenol A co-treated with the compound co-treated with bisphenol S] results in decreased expression of SLCO3A1 mRNA (PMID 36041667)
- [bisphenol A co-treated with the compound co-treated with bisphenol S] results in increased expression of SLFN2 mRNA (PMID 36041667)
- [bisphenol A co-treated with the compound co-treated with bisphenol S] results in decreased expression of SLIT1 mRNA (PMID 36041667)
- [bisphenol A co-treated with the compound co-treated with bisphenol S] results in increased expression of SLITRK3 mRNA (PMID 36041667)
- [bisphenol A co-treated with the compound co-treated with bisphenol S] results in decreased expression of SLX9 mRNA (PMID 36041667)
- [bisphenol A co-treated with the compound co-treated with bisphenol S] results in decreased expression of SMARCC2 mRNA (PMID 36041667)
- [bisphenol A co-treated with the compound co-treated with bisphenol S] results in increased expression of SMIM12 mRNA (PMID 36041667)
- [bisphenol A co-treated with the compound co-treated with bisphenol S] results in increased expression of SMIM8 mRNA (PMID 36041667)
- [bisphenol A co-treated with the compound co-treated with bisphenol S] results in increased expression of SMOX mRNA (PMID 36041667)
- [bisphenol A co-treated with the compound co-treated with bisphenol S] results in increased expression of SMYD5 mRNA (PMID 36041667)
- [bisphenol A co-treated with the compound co-treated with bisphenol S] results in increased expression of SNAP25 mRNA (PMID 36041667)

Compound: bisphenol F (MeSH C000611646)
